Possible Homo sapiens genes, matched automatically to the figure's text: CDK4, CCND1, CDK6, SPOP
Possible Mus musculus genes, matched automatically to the figure's text: Cdk4, Ccnd1, Cdk6, Spop

Caption: Speckle-type POZ protein (SPOP) and CDK4/6 pathway. Cyclin D-CDK4/6 complex phosphorylates wild type-SPOP (WT-SPOP) which results in ubiquitination and destruction of programmed death ligand 1 (PD-L1). CDK4/6 inhibitors are able to prevent this ubiquitination and also increase T-cell activation and tumor infiltrating lymphocytes (TIL’s). Cancer mutated SPOP allows for increased PD-L1 expression of tumor cells and decreases tumor infiltrating lymphocytes.
Paper: Novel Therapeutic Strategies for CDK4/6 Inhibitors in Metastatic Castrate-Resistant Prostate Cancer. Adam M Kase, et al. Onco Targets Ther. 2020;13:10499-10513. PMC7576355, F3
Pathway figure: Speckle-type POZ protein (SPOP) and CDK4/6 pathway
